# Deleted entry
EC 1.2.1.1
Class: Oxidoreductases > Acting on the aldehyde or oxo group of donors > With NAD+ or NADP+ as acceptor

[Comment]
* Deleted entry: glutathione-dependent formaldehyde dehydrogenase. This enzyme was classified on the basis of an incorrect reaction. It has been replaced by two enzymes, EC 1.1.1.284, S-(hydroxymethyl)glutathione dehydrogenase and EC 4.4.1.22, S-(hydroxymethyl)glutathione synthase

[History]
* EC 1.2.1.1 created 1961, modified 1982, modified 2002, deleted 2005
